Organism: Homo sapiens
General function: Involved in cobalamin binding
Domains: Cobalamin_bind (PF01122)

Associated metabolites
Cobalamin

Gene Ontology
Function: binding; cobalamin binding; vitamin binding
Process: vitamin transport; cobalamin transport; transport; establishment of localization

References
PMID 10591208

Protein: Putative uncharacterized protein TCN2 (gene TCN2, UniProt B5MBX2, HMDBP10793, locus 22q12.2)